Organism: Aeromonas salmonicida subsp. salmonicida A449
Source: RegPrecise 3
Regulator type: Transcription factor
Regulation mode: activator (repressor)
Size: 1 genes in 1 operons
Method: comparative genomics reconstruction; positions are relative to the first gene's start codon

Regulated operons:
- ASA_1662. Site: ACCTCAAGTTAGCTTTAACT at -55 (score 5.3). Genes: ASA_1662: hypothetical protein.

Regulon: SoxR regulon
Biological process: Superoxide stress response
Effector: Paraquat
Regulator family: MerR
Regulator locus tag: ASA_1663
Regulog: SoxR - Psychromonadaceae/Aeromonadales
